Pathway figure: Tetrapyrrole biosynthetic pathway
Paper: Coproporphyrin Excretion and Low Thiol Levels Caused by Point Mutation in the Rhodobacter sphaeroides S-Adenosylmethionine Synthetase Gene   . Monique Sabaty, et al. J Bacteriol. 2010 Mar;192(5):1238-1248. PMC2820862, F1

Caption: Tetrapyrrole biosynthetic pathway. Only the names of the intermediates and the genes encoding the enzymes of the pathway are shown. The gene encoding protoporphyrinogen IX oxidase has not been identified in R. sphaeroides 2.4.1 ().
